Pathway figure: Pyroptosis and its crosstalk with immune therapy in breast cancer
Paper: The role of pyroptosis and its crosstalk with immune therapy in breast cancer. Ling Wu, et al. Front Immunol. 2022;13:973935. PMC9477010, F1
Automatic matches of the figure's words to Homo sapiens gene names (unchecked): NLRP3, NLRP1, AIM2, GSDMD, HMGB1, GSDMC, GSDME, GZMA, GZMB, GSDMB
Automatic matches of the figure's words to Mus musculus gene names (unchecked): Nlrp3, Aim2, Gsdmd, Hmgb1, Gsdmc, Gsdme, Gzma, Gzmb

Caption: Schematic molecular mechanisms representation of pyroptosis pathway. Numerous factors such as DAMPs and PAMPs trigger the canonical inflammasome pyroptosis pathway to occur and activate pro-caspase-1. Cytoplasmic sensors of those stimuli include NLRs, AIM2, and Pyrin. Pro-IL-1β and pro-IL-18 then mature as a result of activated caspase-1. In the non-canonical pathway, activated caspase-11/4/5 is facilitated by direct recognition of intracellular LPS. Activated caspase-1/11/4/5 release the N-terminal domain of GSDMD (GSDMD-N) from the auto-inhibitory C-terminal domain of GSDMD (GSDMD-C) by cleaving full GSDMD. When GSDMD-N reaches the plasma membrane, it oligomerizes and creates a pore that ultimately aids in cell lysis. The formation of pore supports the secretion of intracellular content (HMGB1, LDH, ATP) and the inflammatory cytokines IL-18 and IL-1β activated by caspase-1. Caspase-8 may additionally cleave GSDMD and GSDMC through other pyroptosis pathways. Besides it, caspase-3/4/9, granzyme B (GZMB), and granzyme A (GZMA) may all act on GSDME and GSDMB, respectively.
